MNXR157238: Fatty acid transport,C16:2(9Z,12Z) (Plastid to cytosol)

Reaction: (9Z,12Z)-hexadecadienoate [side 1] = (9Z,12Z)-hexadecadienoate [side 2]
Mass and charge balanced. Transport between compartments.

The same reaction in each source database:
- BiGG FAC1629Z12Zt_c (Fatty acid transport,C16:2(9Z,12Z) (Plastid to cytosol)): (9Z,12Z)-hexadecadienoate [cytosol] = (9Z,12Z)-hexadecadienoate [chloroplast]
